Organism: Homo sapiens
Category: Metabolite Pathway / Drug Action

Proteins
Protein kinase C alpha type (PRKCA, P17252); Histamine H1 receptor (HRH1, P35367); Nitric oxide synthase, endothelial (NOS3, P29474); Voltage-dependent P/Q-type calcium channel subunit alpha-1A (CACNA1A, O00555); Voltage-dependent L-type calcium channel subunit beta-1 (CACNB1, Q02641); Voltage-dependent calcium channel subunit alpha-2/delta-2 (CACNA2D2, Q9NY47); Inositol 1,4,5-trisphosphate receptor type 1 (ITPR1, Q14643); Myosin light chain 3 (MYL3, P08590); Calmodulin-1 (CALM1, P0DP23); Myosin light chain kinase, smooth muscle (MYLK, Q15746); Phospholipase; Calmodulin

Genes in the diagram
GNAQ, PLCB1, PPP1CB

Compounds and other labels in the diagram
Activation; Calcium; Citrulline; diacylglycerol; FAD; Flavin Mononucleotide; Histamine; Hydrogen Ion; Inhibition; Inositol 1,4,5-trisphosphate; L-Arginine; Magnesium; Manganese; NADP; NADPH; Nitric oxide; Oxatomide; Oxygen; Phosphatidylinositol 4,5-bisphosphate; Protein; Tetrahydrobiopterin; Water

Summary
Oxatomide is an H1-antihistamine. H1-antihistamines interfere with the agonist action of histamine at the H1 receptor and are administered to attenuate inflammatory process in order to treat conditions such as allergic rhinitis, allergic conjunctivitis, and urticaria. H1-antihistamines act on H1 receptors in T-cells to inhibit the immune response, in blood vessels to constrict dilated blood vessels, and in smooth muscles of lungs and intestines to relax those muscles. Allergies causes blood vessel dilation which causes swelling (edema) and fluid leakage. Oxatomide inhibits the H1 histamine receptor on blood vessel endothelial cells. This normally activates the Gq signalling cascade which activates phospholipase C which catalyzes the production of Inositol 1,4,5-trisphosphate (IP3) and Diacylglycerol (DAG). Because of the inhibition, IP3 doesn't activate the release of calcium from the sarcoplasmic reticulum, and DAG doesn't activate the release of calcium into the cytosol of the endothelial cell. This causes a low concentration of calcium in the cytosol, and it, therefore, cannot bind to calmodulin. Calcium bound calmodulin is required for the activation of the calmodulin-binding domain of nitric oxide synthase. The inhibition of nitric oxide synthesis prevents the activation of myosin light chain phosphatase. This causes an accumulation of myosin light chain-phosphate which causes the muscle to contract and the blood vessel to constrict, decreasing the swelling and fluid leakage from the blood vessels caused by allergens.

References
PMID 22035879, PMID 7913608, PMID 2174351, PMID 11752352, PMID 2890562, PMID 6701456, PMID 6387510, PMID 4074605, PMID 6449094, PMID 29126136, PMID 6385987, PMID 7925473, PMID 12508121, PMID 3417683, PMID 3357795, PMID 2789520, PMID 11118617

Pathway: Oxatomide H1-Antihistamine Blood Vessel Constriction Action Pathway (SMP0175009)